Type: protein
Organism: Homo sapiens

Targets:
[this protein] up-regulates the activity of CFL1 by dephosphorylation at Ser3. PMID 14531860
[this protein] up-regulates the activity of CORO1B by dephosphorylation at Ser2. PMID 17350576
[this protein] up-regulates CORO1B by dephosphorylation at Ser2. PMID 17350576
[this protein] down-regulates the activity of LIMK1 by dephosphorylation. PMID 23153585

Regulator: SSH1
Identifier: Q8WYL5
Protein name: Protein phosphatase Slingshot homolog 1